RPTOR: innate immunity interactions
Curated in InnateDB. Organism: Homo sapiens.

AKT1S1 interacts with RPTOR (physical association). anti bait coimmunoprecipitation, epithelial cell, cervical cancer cell line, PMID 18030348; coimmunoprecipitation, epithelial cell, cervical cancer cell line, PMID 18030348; anti tag coimmunoprecipitation, kidney cell line, PMID 17517883; pull down, kidney cell line, PMID 17517883; far western blotting, kidney cell line, PMID 17604271; anti tag coimmunoprecipitation, kidney cell line, PMID 17604271; coimmunoprecipitation, kidney cell line, PMID 17604271; coimmunoprecipitation, kidney cell line, PMID 18215133; affinity chromatography technology, PMID 17386266; affinity chromatography technology, PMID 20169205; affinity chromatography technology, PMID 19446321; affinity chromatography technology, PMID 18030348; affinity chromatography technology, PMID 18570873
Complex of 18 interactors (physical association). anti tag coimmunoprecipitation, epithelial cell, embryonic kidney cell line, PMID 21903422
Complex of 3 interactors (phosphorylation reaction). in-gel kinase assay, kidney cell line, PMID 18030348
Complex of 3 interactors (phosphorylation reaction). in-gel kinase assay, kidney cell line, PMID 18030348; protein kinase assay, kidney cell line, PMID 17517883; in-gel kinase assay, kidney cell line, PMID 17604271
Complex of 3 interactors (phosphorylation reaction; EIF4EBP1 as enzyme target). in-gel kinase assay, kidney cell line, PMID 16824195; in-gel kinase assay, kidney cell line, PMID 15066126
Complex of 3 interactors (phosphorylation reaction; MTOR as enzyme, EIF4EBP1 as enzyme target). in-gel kinase assay, kidney cell line, PMID 16824195; in-gel kinase assay, kidney cell line, PMID 15066126
Complex of 3 interactors (physical association). coimmunoprecipitation, kidney cell line, PMID 15268862; coimmunoprecipitation, fibroblast, lung cell line, PMID 18614546
Complex of 3 interactors (physical association). coimmunoprecipitation, kidney cell line, PMID 17386266
Complex of 4 interactors (physical association). coimmunoprecipitation, epithelial cell, prostate adenocarcinoma cell, PMID 18519641
Complex of 4 interactors (physical association). coimmunoprecipitation, kidney cell line, PMID 17277771
EIF3B interacts with RPTOR (physical association). coimmunoprecipitation, kidney cell line, PMID 16286006; affinity chromatography technology, PMID 21045808; affinity chromatography technology, PMID 16286006
EIF4EBP1 interacts with RPTOR (physical association). pull down, kidney cell line, PMID 17502379; anti tag coimmunoprecipitation, kidney cell line, PMID 17502379; anti tag coimmunoprecipitation, kidney cell line, PMID 16824195; anti tag coimmunoprecipitation, kidney cell line, PMID 12150926; anti tag coimmunoprecipitation, kidney cell line, PMID 12604610; anti tag coimmunoprecipitation, kidney cell line, PMID 12747827; far western blotting, PMID 18337751; far western blotting, kidney cell line, PMID 19272448; pull down, PMID 12150926; affinity chromatography technology, PMID 12912989; affinity chromatography technology, PMID 16798736; affinity chromatography technology, PMID 16837165; affinity chromatography technology, PMID 16824195; affinity chromatography technology, PMID 12747827; affinity chromatography technology, PMID 12604610; affinity chromatography technology, PMID 12150926; affinity chromatography technology, PMID 15767663; affinity chromatography technology, PMID 12665511; affinity chromatography technology, PMID 21071439; affinity chromatography technology, PMID 18722121; affinity chromatography technology, PMID 17502379; affinity chromatography technology, PMID 24403073
FKBP8 interacts with RPTOR (physical association). coimmunoprecipitation, kidney cell line, PMID 17991864; affinity chromatography technology, PMID 17991864
HIF1A interacts with RPTOR (physical association). pull down, kidney cell line, PMID 17502379; anti tag coimmunoprecipitation, kidney cell line, PMID 17502379; affinity chromatography technology, PMID 17502379
MLST8 interacts with RPTOR (physical association). anti tag coimmunoprecipitation, kidney cell line, PMID 12408816; anti bait coimmunoprecipitation, epithelial cell, cervical cancer cell line, PMID 18030348; anti tag coimmunoprecipitation, kidney cell line, PMID 16919458; anti tag coimmunoprecipitation, kidney cell line, PMID 12718876; affinity chromatography technology, PMID 20562859; affinity chromatography technology, PMID 20169205; affinity chromatography technology, PMID 16798736; affinity chromatography technology, PMID 17565979; affinity chromatography technology, PMID 21321085; affinity chromatography technology, PMID 24403073
PLD2 interacts with RPTOR (physical association). anti tag coimmunoprecipitation, fibroblast, kidney cell line, PMID 16837165; affinity chromatography technology, PMID 16837165
PREX1 interacts with RPTOR (physical association). anti tag coimmunoprecipitation, kidney cell line, PMID 17565979; affinity chromatography technology, PMID 17565979; affinity chromatography technology, PMID 21339740
RHEB interacts with RPTOR (physical association). pull down, kidney cell line, PMID 15854902; anti tag coimmunoprecipitation, kidney cell line, PMID 15878852; pull down, kidney cell line, PMID 17470430; affinity chromatography technology, PMID 15854902; affinity chromatography technology, PMID 24337580
RPTOR interacts with Fkbp1a (physical association). pull down, kidney cell line, PMID 15467718
RPTOR interacts with Irs2 (physical association). pull down, epithelial cell, embryonic kidney cell line, PMID 19561084
RPTOR interacts with MTOR (physical association). coimmunoprecipitation, kidney cell line, PMID 15268862; coimmunoprecipitation, kidney cell line, PMID 15809305; coimmunoprecipitation, kidney cell line, PMID 16603397; coimmunoprecipitation, epithelial cell, cervical cancer cell line, PMID 16962653; anti tag coimmunoprecipitation, kidney cell line, PMID 18676370; coimmunoprecipitation, kidney cell line, PMID 15467718; coimmunoprecipitation, T cell, T-lymphocyte cell line, PMID 16847060; coimmunoprecipitation, kidney cell line, PMID 17043309; coimmunoprecipitation, kidney cell line, PMID 17461779; coimmunoprecipitation, kidney cell line, PMID 17599906; anti bait coimmunoprecipitation, epithelial cell, cervical cancer cell line, PMID 18030348; coimmunoprecipitation, epithelial cell, cervical cancer cell line, PMID 18030348; coimmunoprecipitation, kidney cell line, PMID 18614546; coimmunoprecipitation, kidney cell line, PMID 17277771; coimmunoprecipitation, kidney cell line, PMID 17604271; coimmunoprecipitation, kidney cell line, PMID 16919458; coimmunoprecipitation, kidney cell line, PMID 12718876; coimmunoprecipitation, epithelial cell, melanoma cell line, PMID 18570873; coimmunoprecipitation, kidney tumor cell line, PMID 19114562; coimmunoprecipitation, kidney cell line, PMID 12150926; coimmunoprecipitation, kidney cell line, PMID 12150925; anti tag coimmunoprecipitation, kidney cell line, PMID 12150925; coimmunoprecipitation, kidney cell line, PMID 19145465; coimmunoprecipitation, kidney cell line, PMID 15066126; affinity chromatography technology, PMID 20427287; anti bait coimmunoprecipitation, PMID 19875983; affinity chromatography technology, PMID 15467718; affinity chromatography technology, PMID 15268862; affinity chromatography technology, PMID 17461779; affinity chromatography technology, PMID 21045808; affinity chromatography technology, PMID 15066126; affinity chromatography technology, PMID 16798736; affinity chromatography technology, PMID 15459249; affinity chromatography technology, PMID 16919458; affinity chromatography technology, PMID 12150926; affinity chromatography technology, PMID 12665511; affinity chromatography technology, PMID 16847060; affinity chromatography technology, PMID 17043309; affinity chromatography technology, PMID 16837165; affinity chromatography technology, PMID 16962653; affinity chromatography technology, PMID 16183647; affinity chromatography technology, PMID 12150925; affinity chromatography technology, PMID 12719976; affinity chromatography technology, PMID 16603397; affinity chromatography technology, PMID 12747827; affinity chromatography technology, PMID 16631613; anti bait coimmunoprecipitation, PMID 18955708; affinity chromatography technology, PMID 22544753; affinity chromatography technology, PMID 17386266; affinity chromatography technology, PMID 22356909; affinity chromatography technology, PMID 22493283; affinity chromatography technology, PMID 20169205; affinity chromatography technology, PMID 18722121; affinity chromatography technology, PMID 19145465; affinity chromatography technology, PMID 12718876; affinity chromatography technology, PMID 21177249; affinity chromatography technology, PMID 21071439; affinity chromatography technology, PMID 23297343; affinity chromatography technology, PMID 18505677; affinity chromatography technology, PMID 19446321; affinity chromatography technology, PMID 17565979; affinity chromatography technology, PMID 19619545; affinity chromatography technology, PMID 22258093; affinity chromatography technology, PMID 21321085; affinity chromatography technology, PMID 19875983; solid phase assay, PMID 21614075; anti bait coimmunoprecipitation, PMID 23953116; proximity ligation assay, PMID 23953116; anti bait coimmunoprecipitation, PMID 24375676; affinity chromatography technology, PMID 23911927; affinity chromatography technology, PMID 24403073; affinity chromatography technology, PMID 24337580; affinity chromatography technology, PMID 18030348; affinity chromatography technology, PMID 18519641; affinity chromatography technology, PMID 18570873; affinity chromatography technology, PMID 18955708; affinity chromatography technology, PMID 19114562; anti bait coimmunoprecipitation, PMID 23263282
RPTOR interacts with RRAGA (physical association). anti tag coimmunoprecipitation, kidney cell line, PMID 18497260; affinity chromatography technology, PMID 21816923; affinity chromatography technology, PMID 18497260; affinity chromatography technology, PMID 23184942
RPTOR interacts with RRAGB (physical association). anti tag coimmunoprecipitation, kidney cell line, PMID 18497260; affinity chromatography technology, PMID 21981924; affinity chromatography technology, PMID 18497260; affinity chromatography technology, PMID 24337580
RPTOR interacts with RRAGC (physical association). anti tag coimmunoprecipitation, kidney cell line, PMID 18497260; affinity chromatography technology, PMID 21981924; affinity chromatography technology, PMID 18497260; affinity chromatography technology, PMID 24337580
RPTOR interacts with Rheb (physical association). anti tag coimmunoprecipitation, kidney cell line, PMID 16631613; affinity chromatography technology, PMID 16631613
RPTOR interacts with Sgk1 (physical association; Sgk1 as enzyme, RPTOR as enzyme target). anti tag coimmunoprecipitation, epithelial cell, melanoma cell line, PMID 18570873
RPTOR interacts with Ywhag (physical association). anti tag coimmunoprecipitation, embryonic fibroblast cell line, PMID 18439900
RPTOR interacts with Ywhaz (physical association). anti tag coimmunoprecipitation, kidney cell line, PMID 18439900; pull down, embryonic fibroblast cell line, PMID 18439900
RRAGD interacts with RPTOR (physical association). anti tag coimmunoprecipitation, kidney cell line, PMID 18497260; affinity chromatography technology, PMID 18497260; affinity chromatography technology, PMID 22424946; affinity chromatography technology, PMID 24337580
YWHAG interacts with RPTOR (physical association). anti tag coimmunoprecipitation, kidney cell line, PMID 18439900
YWHAZ interacts with RPTOR (physical association). anti tag coimmunoprecipitation, kidney cell line, PMID 18439900